Receptor: AstA-R1
Organism: Drosophila melanogaster

Ligands in cell-cell communication lists:
- AstA (Allatostatin-A): listed by FlyPhoneDB, FlyPhoneDB2; other; high rank; annotation